Organism: Homo sapiens

Steps in order:

Reaction 1: RUNX3 binds the NOTCH1 coactivator complex
Equation: RUNX3 + NOTCH1 Coactivator Complex -> RUNX3:NOTCH1 Coactivator Complex
Location: nucleoplasm
RUNX3 binds the NOTCH1 coactivator complex by directly interacting with the NOTCH1 intracellular domain fragment (NICD1) (Gao et al. 2010).
Where:
  NOTCH1 Coactivator Complex = complex of NICD1:RBPJ:SNW1, MAML, CREBBP, EP300, PCAF
  NICD1:RBPJ:SNW1 = complex of SNW1, RBPJ, NOTCH1(1754-2555)
  MAML = any of MAML1, MAML2, MAML3, MAMLD1
  PCAF = any of KAT2B, KAT2A
  RUNX3:NOTCH1 Coactivator Complex = complex of RUNX3, NOTCH1 Coactivator Complex
Evidence (PubMed): 19800882
Follows, from another pathway: NICD1 in complex with RBPJ (CSL) recruits MAML; RUNX3 translocates to the nucleus
Followed by: step 2

Reaction 2: RUNX3:NOTCH1 coactivator complex binds the HES1 gene promoter
Equation: RUNX3:NOTCH1 Coactivator Complex + HES1 gene -> RUNX3:NOTCH1 coactivator complex:HES1 gene
Location: nucleoplasm
RUNX3, associated with the NOTCH1 coactivator complex, binds to the promoter of the HES1 gene (Gao et al. 2010).
Where:
  RUNX3:NOTCH1 coactivator complex:HES1 gene = complex of RUNX3:NOTCH1 Coactivator Complex, HES1 gene
Evidence (PubMed): 19800882
Followed by: step 3

Reaction 3: HES1 gene transcription is inhibited by RUNX3
Equation: HES1 gene -> HES1
Location: nucleoplasm
Inhibitors (-): RUNX3:NOTCH1 coactivator complex:HES1 gene (active unit: RUNX3:NOTCH1 Coactivator Complex)
Binding of RUNX3 to the NOTCH1 coactivator complex at the HES1 gene promoter results in repression of HES1 transcription downstream of NOTCH1 signaling (Gao et al. 2010).
Evidence (PubMed): 19800882

Reaction 4: RUNX3 binds the JAG1 gene promoter
Equation: JAG1 gene + RUNX3 -> RUNX3:JAG1 gene
Location: nucleoplasm
RUNX3 binds the promoter of the JAG1 gene, which encodes a ligand for NOTCH receptors (Nishina et al. 2011).
Where:
  RUNX3:JAG1 gene = complex of JAG1 gene, RUNX3
Evidence (PubMed): 21637926
Follows, from another pathway: RUNX3 translocates to the nucleus
Followed by: step 5

Reaction 5: JAG1 gene expression is inhibited by RUNX3
Equation: JAG1 gene [nucleoplasm] -> JAG1 [plasma membrane]
Inhibitors (-): RUNX3:JAG1 gene [nucleoplasm] (active unit: RUNX3)
Binding of RUNX3 to the JAG1 gene promoter inhibits transcription of JAG1, which correlates with reduced amount of cleaved JAG1 receptor, NOTCH1. There is an inverse correlation between the expression levels of RUNX3 and JAG1 in hepatocellular carcinoma (HCC) cell lines and tumor samples. HCC cell lines with higher RUNX3 levels have reduced tumorigenic capacity (Nishina et al. 2011).
Evidence (PubMed): 21637926

Reaction 6: NOTCH1 Coactivator Complex binds HES1 promoter
Equation: NOTCH1 Coactivator Complex + HES1 gene -> NOTCH1 Coactivator Complex:HES1 Gene
Location: nucleoplasm
NOTCH1 coactivator complex binds the promoter of HES1 gene and directly stimulates HES1 transcription (Jarriault et al. 1995).
Where:
  NOTCH1 Coactivator Complex:HES1 Gene = complex of NOTCH1 Coactivator Complex, HES1 gene
Evidence (PubMed): 7566092
Follows, from another pathway: NICD1 in complex with RBPJ (CSL) recruits MAML
Followed by: step 7

Reaction 7: NOTCH1 stimulates HES1 transcription
Equation: HES1 gene -> HES1
Location: nucleoplasm
Positive regulators: NOTCH1 Coactivator Complex:HES1 Gene (active unit: NOTCH1 Coactivator Complex)
NOTCH1 coactivator complex binds the promoter of HES1 gene and directly stimulates HES1 transcription. HES1 belongs to the bHLH family of transcription factors (Jarriault et al. 1995).
Evidence (PubMed): 7566092
Leads on, in another pathway, to: HES1 binds TLE

Members (14): CREBBP, EP300, HES1, JAG1, KAT2A, KAT2B, MAML1, MAML2, MAML3, MAMLD1, NOTCH1, RBPJ, RUNX3, SNW1

Name of the pathway: RUNX3 regulates NOTCH signaling
Reactome R-HSA-8941856

Parent pathway: Transcriptional regulation by RUNX3

RUNX3 negatively regulates NOTCH signaling, which contributes to the tumor suppressor role of RUNX3 in hepatocellular carcinoma. RUNX3 binds the promoter of the JAG1 gene, encoding NOTCH ligand JAG1 and inhibits its transcription (Nishina et al. 2011). In addition, RUNX3 also binds to the NOTCH1 coactivator complex at the promoter of HES1, a NOTCH target gene, and inhibits HES1 transcription (Gao et al. 2010).
Evidence (PubMed): 19800882, 21637926